Candidate Homo sapiens genes, from OCR of the figure and alias matching: RELB, IRAK1, NFKB2, TUBE1, REL, RELA, TNF, NFKB1

Caption: Diagram of the Tl→NFκB signaling pathways in Drosophila and mammals. See text for details.
Paper: The Toll→NFκB Signaling Pathway Mediates the Neuropathological Effects of the Human Alzheimer's Aβ42 Polypeptide in Drosophila . Lihua Tan, et al. PLoS One. 2008;3(12):e3966. PMC2597734, F2
Pathway figure: The Toll→NFKB Signaling Pathway Mediates the Neuropathological Effects of the Human Alzheimer's AB42 Polypeptide in Drosophila
